A KEGG ortholog group

This ortholog is SKI/DACH domain-containing protein 1.
KEGG ortholog K28744
Symbol: SKIDA1

Genes in model organisms:
- Homo sapiens (human): SKIDA1
